SFXN4: pathway-derived functional interactions
Reactome functional interaction network. Organism: Homo sapiens.

- SFXN4 acts on [activation] ACAD9, COA1, ECSIT, MT-ND2, MT-ND3, MT-ND6, NDUFAF1, NDUFB6, TMEM126B, TMEM186.
- SFXN4 is functionally linked, without direction, to [same reaction] FOXRED1.